DMTN (erythrocyte membrane protein band 4.9 (dematin))
Signalling relations curated in SPIKE. Organism: Homo sapiens.

Interacts with: DYNC1LI2 (IP) [PMID 16169070]; PTOV1 (IP) [PMID 16169070]; PROCR (IP) [PMID 16169070]; SNRPD1 (Y2H) [PMID 16169070]; SNRPD2 (IP) [PMID 16169070]